Pathway figure: What Are the Clinical and Systemic Results of Periodontitis Treatment in Obese Individuals?
Paper: PMC8327900
Possible Homo sapiens genes, matched automatically to the figure's text: INSR, PDK1, ADIPOR1, ADIPOR2, APPL1, PPARA
